A compound

## Properties
- Formula: C10H11NO5
- Exact mass: 225.0637
- Mol weight: 225.20

## Reactions
- Chorismate + L-Glutamine <=> this compound + L-Glutamate (R01716, EC 2.6.1.85)
- Chorismate + Ammonia <=> this compound + H2O (R05552, EC 2.6.1.85)
- this compound <=> 4-Aminobenzoate + Pyruvate (R05553, EC 4.1.3.38)
- this compound <=> 4-Amino-4-deoxyprephenate (R12491, EC 5.4.99.67)
- 2-Amino-2-deoxyisochorismate + Ammonia <=> this compound + Ammonia (R12938, EC 2.6.1.123)
- Chorismate + 2 L-Glutamine + H2O <=> this compound + 2 L-Glutamate + Ammonia (R12939, EC 2.6.1.123)

## Pathways
- Folate biosynthesis (map00790)
- Biosynthesis of cofactors (map01240)

The compound described above: 4-Amino-4-deoxychorismate
KEGG compound C11355
Also called: ADC

## Cross-references
- PubChem: 13530
- ChEBI: 18198 35181
- KNApSAcK: C00000730
- J-GLOBAL: J1.639.267G
